Konduru2020 - Genome-scale metabolic reconstruction and in silico analysis of rice leaf blight pathogen, Xanthomonas oryzae (BioModels MODEL1912100001): Citrate cycle
Organism: Xanthomonas oryzae
12 reactions and 17 genes.

1. ICDHy, EC 1.1.1.42
   Isocitrate + NADP+ → 2-Oxoglutarate + CO2 + NADPH  (cytosol or cell or cytosol)
   Genes: XOO4167

2. OGDHEC, EC 1.2.4.2
   2-Oxoglutarate + H+ + Lipoamide → CO2 + S-Succinyldihydrolipoamide  (cytosol or cell or cytosol)
   Genes: XOO2044

3. Oxoglutarate dehydrogenase (dihydrolipoamide S-succinyltransferase) (AKGDb), EC 2.3.1.61
   CoA + S-Succinyldihydrolipoamide → Dihydrolipoamide + Succinyl-CoA  (cytosol or cell or cytosol)
   Genes: XOO2043

4. SUCCS, EC 6.2.1.5
   ATP + CoA + Succinate ⇌ ADP + Phosphate + Succinyl-CoA  (cytosol or cell or cytosol)
   Genes: XOO1593 and XOO1594

5. Malate dehydrogenase (MDH), EC 1.1.1.37
   L-Malate + NAD+ ⇌ H+ + NADH + Oxaloacetate  (cytosol or cell or cytosol)
   Genes: XOO0971

6. Citrate synthase (CS), EC 2.3.3.1
   Acetyl-CoA + H2O + Oxaloacetate → Citrate + CoA + H+  (cytosol or cell or cytosol)
   Genes: XOO1154

7. Aconitase (half-reaction A, Citrate hydro-lyase) (ACONTa), EC 4.2.1.3
   Citrate ⇌ cis-Aconitate + H2O  (cytosol or cell or cytosol)
   Genes: XOO0894 or XOO2862 or XOO2865

8. Aconitase (half-reaction B, Isocitrate hydro-lyase) (ACONTb), EC 4.2.1.3
   cis-Aconitate + H2O ⇌ Isocitrate  (cytosol or cell or cytosol)
   Genes: XOO0894 or XOO2862 or XOO2865

9. ICDH, EC 1.1.1.41
   Isocitrate + NAD+ → 2-Oxoglutarate + CO2 + NADH  (cytosol or cell or cytosol)
   Genes: XOO1024

10. FRD, EC 1.3.99.1
   FADH2 + Fumarate ⇌ FAD + Succinate  (cytosol or cell or cytosol)
   Genes: XOO2307 and XOO2308

11. SDH, EC 1.3.5.1
   Ubiquinone-8 + Succinate → Fumarate + Ubiquinol-8  (cytosol or cell or cytosol)
   Genes: XOO2308 and XOO2310 and XOO2309

12. Fumarase (FUM), EC 4.2.1.2
   Fumarate + H2O ⇌ L-Malate  (cytosol or cell or cytosol)
   Genes: XOO2057 or XOO2336